MNXR167184: dTDP-4-dehydro-6-deoxyglucose reductase

Reaction: NADH (MNXM10) + dTDP-4-dehydro-6-deoxy-alpha-D-glucose (MNXM1363974) + H(+) (MNXM1) = dTDP-alpha-D-fucose (MNXM735394) + NAD(+) (MNXM8)
Mass and charge balanced.
Compounds:
- NADH (MNXM10; chebi:57945), C21H27N7O14P2, charge -2, SMILES NC(=O)C1=CN([C@@H]2O[C@H](COP(=O)([O-])OP(=O)([O-])OC[C@H]3O[C@@H](N4C=NC5=C4N=CN=C5N)[C@H](O)[C@@H]3O)[C@@H](O)[C@H]2O)C=CC1
- dTDP-4-dehydro-6-deoxy-alpha-D-glucose (MNXM1363974; chebi:57649), C16H22N2O15P2, charge -2, SMILES CC1=CN([C@H]2C[C@H](O)[C@@H](COP(=O)([O-])OP(=O)([O-])O[C@H]3O[C@H](C)C(=O)[C@H](O)[C@H]3O)O2)C(=O)NC1=O
- H(+) (MNXM1; mnx:PROTON), H, charge 1, SMILES [H+]
- dTDP-alpha-D-fucose (MNXM735394; chebi:73933), C16H24N2O15P2, charge -2, SMILES CC1=CN([C@H]2C[C@H](O)[C@@H](COP(=O)([O-])OP(=O)([O-])O[C@H]3O[C@H](C)[C@H](O)[C@H](O)[C@H]3O)O2)C(=O)NC1=O
- NAD(+) (MNXM8; chebi:57540), C21H26N7O14P2, charge -1, SMILES NC(=O)C1=CC=C[N+]([C@@H]2O[C@H](COP(=O)([O-])OP(=O)([O-])OC[C@H]3O[C@@H](N4C=NC5=C4N=CN=C5N)[C@H](O)[C@@H]3O)[C@@H](O)[C@H]2O)=C1
EC numbers: 1.1.1.266 (dTDP-4-dehydro-6-deoxyglucose reductase)

The same reaction in each source database:
- Rhea 36579: dTDP-alpha-D-fucose + NAD(+) = dTDP-4-dehydro-6-deoxy-alpha-D-glucose + NADH + H(+)
